RHEA:64320: (9Z)-hexadecenoyl-CoA + cholesterol = cholesteryl (9Z)-hexadecenoate + CoA

Left side:
- (9Z)-hexadecenoyl-CoA [palmitoleoyl-CoA(4−)]: CHEBI:61540; formula C37H60N7O17P3S, charge -4; SMILES CCCCCC/C=C\CCCCCCCC(=O)SCCNC(=O)CCNC(=O)[C@H](O)C(C)(C)COP(=O)([O-])OP(=O)([O-])OC[C@H]1O[C@@H](n2cnc3c(N)ncnc32)[C@H](O)[C@@H]1OP(=O)([O-])[O-]
- cholesterol: CHEBI:16113; formula C27H46O, charge 0; SMILES CC(C)CCC[C@@H](C)[C@H]1CC[C@H]2[C@@H]3CC=C4C[C@@H](O)CC[C@]4(C)[C@H]3CC[C@]12C
Right side:
- cholesteryl (9Z)-hexadecenoate [cholesteryl palmitoleate]: CHEBI:84323; formula C43H74O2, charge 0; SMILES CCCCCC/C=C\CCCCCCCC(=O)O[C@H]1CC[C@@]2(C)C(=CC[C@H]3[C@@H]4CC[C@H]([C@H](C)CCCC(C)C)[C@@]4(C)CC[C@@H]32)C1
- CoA [coenzyme A(4−)]: CHEBI:57287; formula C21H32N7O16P3S, charge -4; SMILES CC(C)(COP(=O)([O-])OP(=O)([O-])OC[C@H]1O[C@@H](n2cnc3c(N)ncnc32)[C@H](O)[C@@H]1OP(=O)([O-])[O-])[C@@H](O)C(=O)NCCC(=O)NCCS
Reaction SMILES (left to right): CCCCCC/C=C\CCCCCCCC(=O)SCCNC(=O)CCNC(=O)[C@H](O)C(C)(C)COP(=O)([O-])OP(=O)([O-])OC[C@H]1O[C@@H](N2C=NC3=C2N=CN=C3N)[C@H](O)[C@@H]1OP(=O)([O-])[O-].[H][C@@]12C/C=C3/C[C@@H](O)CC[C@]3(C)[C@@]1([H])CC[C@@]1(C)[C@@]2([H])CC[C@]1([H])[C@H](C)CCCC(C)C>>[H][C@@]12C/C=C3/C[C@@H](OC(=O)CCCCCCC/C=C\CCCCCC)CC[C@]3(C)[C@@]1([H])CC[C@@]1(C)[C@@]2([H])CC[C@]1([H])[C@H](C)CCCC(C)C.CC(C)(COP(=O)([O-])OP(=O)([O-])OC[C@H]1O[C@@H](N2C=NC3=C2N=CN=C3N)[C@H](O)[C@@H]1OP(=O)([O-])[O-])[C@@H](O)C(=O)NCCC(=O)NCCS
Status: approved, chemically balanced.
Gene Ontology function: GO:0034736 cholesterol O-acyltransferase activity
Specific form of: an acyl-CoA + cholesterol = a cholesterol ester + CoA (RHEA:17729)

Enzymes curated in Swiss-Prot (6 proteins, 6 organisms):
- Homo sapiens (Human): SOAT1, Sterol O-acyltransferase 1 (P35610; physiological direction left-to-right; experimental; PMID:32433614)
- Chlorocebus aethiops (Green monkey) (Cercopithecus aethiops): SOAT1, Sterol O-acyltransferase 1 (O77760; physiological direction left-to-right; by similarity)
- Cricetulus griseus (Chinese hamster) (Cricetulus barabensis griseus): SOAT1, Sterol O-acyltransferase 1 (Q60457; physiological direction left-to-right; by similarity)
- Macaca fascicularis (Crab-eating macaque) (Cynomolgus monkey): SOAT1, Sterol O-acyltransferase 1 (O77761; physiological direction left-to-right; by similarity)
- Mus musculus (Mouse): Soat1, Sterol O-acyltransferase 1 (Q61263; physiological direction left-to-right; by similarity)
- Rattus norvegicus (Rat): Soat1, Sterol O-acyltransferase 1 (O70536; physiological direction left-to-right; by similarity)

Literature: PMID:32433614
